Organism: Homo sapiens

Complexes listed under this subunit:
1. [this subunit] x2 [PDB; PDB:6bev]

Subunit: TSTD1